Reactions and enzymes of one metabolic pathway
- shikimate O-hydroxycinnamoyltransferase (EC 2.3.1.133) [Arabidopsis thaliana HST]; rosmarinate synthase (EC 2.3.1.140); quinate O-hydroxycinnamoyltransferase (EC 2.3.1.99): 4-coumaroyl-CoA + shikimate = CoA + 4-coumaroylshikimate
   note: natural substrates
   ids: KEGG R02416; MetaCyc 2.3.1.133-RXN; SABIO-RK 2354; BRENDA BR43994
- shikimate O-hydroxycinnamoyltransferase (EC 2.3.1.133) [Arabidopsis thaliana HST]; quinate O-hydroxycinnamoyltransferase (EC 2.3.1.99): 4-coumaroyl-CoA + quinate = CoA + 4-coumaroylquinate
   note: natural substrates
   ids: KEGG R07432; MetaCyc RXN-2601; SABIO-RK 15622; BRENDA BS320439
- 5-O-(4-coumaroyl)-D-quinate 3'-monooxygenase (EC 1.14.14.96): trans-5-O-(4-coumaroyl)-D-quinate + dioxygen + reduced [NADPH-hemoprotein reductase] = trans-5-O-caffeoyl-D-quinate + H2O + oxidized [NADPH-hemoprotein reductase]
   note: natural substrates, generic, protein
   ids: MetaCyc 1.14.13.36-RXN
- 5-O-(4-coumaroyl)-D-quinate 3'-monooxygenase (EC 1.14.14.96): trans-5-O-(4-coumaroyl)shikimate + reduced [NADPH-hemoprotein reductase] + dioxygen = 5-O-caffeoylshikimate + oxidized [NADPH-hemoprotein reductase] + H2O
   note: natural substrates, generic, protein
   ids: MetaCyc RXN-2581
Gene names in square brackets are Swiss-Prot proteins with that EC number.

Pathway: chlorogenic acid biosynthesis II (MetaCyc pathway; reactions matched in BKMS-react)